RHEA:37863: decanoyl-CoA + 1-hexadecanoyl-sn-glycero-3-phosphocholine = 1-hexadecanoyl-2-decanoyl-sn-glycero-3-phosphocholine + CoA

Left side:
- decanoyl-CoA [decanoyl-CoA(4−)]: CHEBI:61430; formula C31H50N7O17P3S, charge -4; SMILES CCCCCCCCCC(=O)SCCNC(=O)CCNC(=O)[C@H](O)C(C)(C)COP(=O)([O-])OP(=O)([O-])OC[C@H]1O[C@@H](n2cnc3c(N)ncnc32)[C@H](O)[C@@H]1OP(=O)([O-])[O-]
- 1-hexadecanoyl-sn-glycero-3-phosphocholine: CHEBI:72998; formula C24H50NO7P, charge 0; SMILES CCCCCCCCCCCCCCCC(=O)OC[C@@H](O)COP(=O)([O-])OCC[N+](C)(C)C
Right side:
- 1-hexadecanoyl-2-decanoyl-sn-glycero-3-phosphocholine [1-palmitoyl-2-decanoyl-sn-glycero-3-phosphocholine]: CHEBI:75300; formula C34H68NO8P, charge 0; SMILES CCCCCCCCCCCCCCCC(=O)OC[C@H](COP(=O)([O-])OCC[N+](C)(C)C)OC(=O)CCCCCCCCC
- CoA [coenzyme A(4−)]: CHEBI:57287; formula C21H32N7O16P3S, charge -4; SMILES CC(C)(COP(=O)([O-])OP(=O)([O-])OC[C@H]1O[C@@H](n2cnc3c(N)ncnc32)[C@H](O)[C@@H]1OP(=O)([O-])[O-])[C@@H](O)C(=O)NCCC(=O)NCCS
Reaction SMILES (left to right): CCCCCCCCCC(=O)SCCNC(=O)CCNC(=O)[C@H](O)C(C)(C)COP(=O)([O-])OP(=O)([O-])OC[C@H]1O[C@@H](N2C=NC3=C(N)N=CN=C32)[C@H](O)[C@@H]1OP(=O)([O-])[O-].CCCCCCCCCCCCCCCC(=O)OC[C@@H](O)COP(=O)([O-])OCC[N+](C)(C)C>>CCCCCCCCCCCCCCCC(=O)OC[C@H](COP(=O)([O-])OCC[N+](C)(C)C)OC(=O)CCCCCCCCC.CC(C)(COP(=O)([O-])OP(=O)([O-])OC[C@H]1O[C@@H](N2C=NC3=C2N=CN=C3N)[C@H](O)[C@@H]1OP(=O)([O-])[O-])[C@@H](O)C(=O)NCCC(=O)NCCS
Status: approved, chemically balanced.
Gene Ontology function: GO:0047184 1-acylglycerophosphocholine O-acyltransferase activity
Specific form of: a 1-acyl-sn-glycero-3-phosphocholine + an acyl-CoA = a 1,2-diacyl-sn-glycero-3-phosphocholine + CoA (RHEA:12937)

Enzymes curated in Swiss-Prot (4 proteins, 4 organisms):
- Mus musculus (Mouse): Lpcat1, Lysophosphatidylcholine acyltransferase 1 (Q3TFD2; physiological direction left-to-right; experimental; PMID:16704971, PMID:18285344)
- Danio rerio (Zebrafish) (Brachydanio rerio): lpcat1, Lysophosphatidylcholine acyltransferase 1 (Q1LWG4; physiological direction left-to-right; by similarity)
- Homo sapiens (Human): LPCAT1, Lysophosphatidylcholine acyltransferase 1 (Q8NF37; physiological direction left-to-right; by similarity)
- Rattus norvegicus (Rat): Lpcat1, Lysophosphatidylcholine acyltransferase 1 (Q1HAQ0; physiological direction left-to-right; by similarity)

Literature: PMID:16704971, PMID:18285344
